MNXR105585: Amino Acid-Polyamine-Organocation (APC)

Reaction: L-threonine [side 1] + L-cysteine [side 2] = L-threonine [side 2] + L-cysteine [side 1]
Mass and charge balanced. Transport between compartments.
EC numbers: 2.A.3.8.1

The same reaction in each source database:
- BiGG r1639 (Amino Acid-Polyamine-Organocation (APC)): L-Cysteine [cytosol] + L-Threonine [extracellular] = L-Threonine [cytosol] + L-Cysteine [extracellular]
- VMH r1639: L-cysteine [extracellular] + L-threonine [cytosol] => L-cysteine [cytosol] + L-threonine [extracellular]
